EC 3.2.1.4: cellulase (BRENDA) (part 30 of 49)
Reaction: endohydrolysis of (1->4)-beta-D-glucosidic linkages in cellulose, lichenin and cereal beta-D-glucans

Molecular weight (continued):
- 41500 Da (x * 41500, SDS-PAGE); Ampullaria crossean [Wang 2003]
- 42000 Da (1 * 42000, SDS-PAGE); Gymnascella citrina [Jabbar 2008]
- 42000 Da (4 * 42000, SDS-PAGE); Lysinibacillus sphaericus [Singh 2004]
- 42000 Da (cellulase A); Coniophora cerebella [Goksoyr 1980]
- 42000 Da (x * 42000, SDS-PAGE); Volvariella volvacea, unidentified microorganism [Ding 2001, Voget 2006]
- 42000 Da (x * 42000, endo-beta-1,4-glucanase component YEG1, SDS-PAGE); Reticulitermes speratus [Watanabe 1997]
- 42000 Da (x * 42000, recombinant enzyme, SDS-PAGE); Ruminiclostridium josui [Fujino 1991]
- 42000 Da (x * 42000, truncated enzyme form expressed in Escherichia coli); Ruminococcus albus [Ohara 2000]
- 42100 Da (x * 42100, calculated from sequence); unidentified microorganism [Voget 2006]
- 43000 Da (cellulase II-B, gel filtration); Trichoderma viride [Okada 1975a]
- 43000 Da (gel filtratiion); Gymnascella citrina [Jabbar 2008]
- 43000 Da (gel filtration); Dictyoglomus turgidum [Fusco 2018]
- 43000 Da (wild-type protein, SDS-PAGE); Pyrococcus horikoshii [Kim 2008a]
- 43000 Da (x * 43000, SDS-PAGE); Pyrococcus horikoshii [Ando 2002]
- 43000 Da (x * 43000, SDS-PAGE and calculated); Phanerodontia chrysosporium [Huy 2016a]
- 43970 Da (theoretically, EGPhDELTAC5, truncated form of the enzyme); Pyrococcus horikoshii [Kim 2008a]
- 44000 Da (Western blot analysis, 4 intensive bands are detected. The band sizes are 180, 67, 56, and 44 kDa, CEL9A-50 retaining intramolecular disulfide bonds, also detected with Zymographic analysis); Corbicula japonica [Sakamoto 2008]
- 44000 Da (gel filtration); Euphausia pacifica [Tsuji 2012]
- 44000 Da (x * 44000, SDS-PAGE); Dolabella auricularia [Anzai 1984]
- 44000 Da (x * 44000, endoglucanase EG44, SDS-PAGE); Chrysosporium lucknowense [Bukhtojarov 2004a]
- 44830 Da (calculated); Melanocarpus albomyces [Szijarto 2008]
- 45000 Da (endoglucanase Z); Dickeya chrysanthemi [Robson 1989]
- 45000 Da (gel filtration); Trichoderma viride [Okada 1976]
- 45000 Da (x * 45000, SDS-PAGE); Ruminiclostridium josui, Trichoderma longibrachiatum, Aspergillus aculeatus [Fujino 1989, Saad 2004, Naika 2007]
- 45000 Da (x * 45000, endo-beta-1,4-glucanase EG45, SDS-PAGE); Ampullaria crossean [Li 2005]
- 45000 Da (x * 45000, endoglucanase II, SDS-PAGE); Trichoderma viride [Voragen 1988, Beldman 1985]
- 45561 Da (x * 45561, wild-type enzyme (389 amino acids) expressed with both N(28 residues)- and C(42 residues)-terminal truncations (full length EGPh contains 458 amino acids) with a signal peptide sequence of 28 residues and a C-terminal region involved in anchoring); Pyrococcus horikoshii [Yang 2012]
- 46000 Da (1 * 46000, SDS-PAGE); Trichoderma harzianum [Colussi 2010]
- 46000 Da (SDS-PAGE); Bacillus sp. (in: Bacteria) [Saleem 2008]
- 46000 Da (cellulase I); Sporocytophaga myxococcoides [Goksoyr 1988, Goksoyr 1980]
- 46000 Da (theoretical molecular mass of unglycosylated mature Cel7B); Trichoderma reesei [Alriksson 2009]
- 46500 Da (x * 46500, endoglucanase I, SDS-PAGE); Neurospora crassa [Yazdi 1990]
- 46700 Da (x * 46700, CenA); Cellulomonas fimi [Cockburn 2010]
- 47000 Da (1 * 47000, SDS-PAGE); Populus x canadensis [Ohmiya 1995]
- 47000 Da (Western blot, SDS-PAGE); Teleogryllus emma [Kim 2008b]
- 47000 Da (calculated from sequence); Thermochaetoides thermophila [Hua 2018]
- 47000 Da (gel fitration); Thermothelomyces thermophilus [Phadtare 2017]
- 47000 Da (x * 47000, SDS-PAGE); Psacothea hilaris [Sugimura 2003]
- 47000 Da (x * 47000, endoglucanase 47, SDS-PAGE); Fomitopsis palustris [Yoon 2007]
- 47000 Da (x * 47000, endoglucanase EG47, SDS-PAGE); Chrysosporium lucknowense [Bukhtojarov 2004b]
- 47090 Da (calculated molecular weight, C-terminal His-tagged form); Coptotermes formosanus [Zhang 2009]
- 47550 Da (calculated); Melanocarpus albomyces [Szijarto 2008]
- 48000 Da (1 * 48000, SDS-PAGE); Euphausia pacifica [Tsuji 2012]
- 48000 Da (cellulase II, gel filtration); Thermoascus aurantiacus [Shepherd 1988]
- 48000 Da (endoglucanase E3a and E3b, gel filtration); Trichoderma koningii [Wood 1988a]
- 48000 Da (enoglucanase E3a, gel filtration); Trichoderma koningii [Wood 1978]
- 48000 Da (gel filtration); Populus x canadensis [Ohmiya 1995]
- 48000 Da (gel filtration, cellulase II); Thermoascus aurantiacus [Tong 1980]
- 48000 Da (gel filtration, pH 8.5); Bacillus sp. (in: Bacteria) [Saleem 2008]
- 48000 Da (x * 48000, CMCase 2, SDS-PAGE); Streptomyces reticuli [Wachinger 1989]
- 48000 Da (x * 48000, deglycosylated Bgl7A, SDS-PAGE, x * 60000-80000, recombinant glycosylated enzyme, SDS-PAGE); Bispora sp. MEY-1 [Luo 2010]
- 48000 Da (x * 48000, endoglucanase 2, SDS-PAGE); Trichoderma reesei [Schuelein 1988]
- 48160 Da (calculated molecular weight, wild-type); Coptotermes formosanus [Zhang 2009]
- 49000 Da (SDS-PAGE); Staphylotrichum coccosporum [Koga 2008]
- 50000 Da; Melanocarpus albomyces [Szijarto 2008]
- 50000 Da (3 intensive bands are detected. The band sizes are 82, 65, and 50 kDa, SDS-PAGE, CEL9A-50 may be a posttranslationally modified form of CEL9A-82 or CEL9A-65); Corbicula japonica [Sakamoto 2008]
- 50000 Da (Egl499 wild-type, SDS-PAGE); Bacillus subtilis [Wang 2009a]
- 50000 Da (SDS-PAGE); Melanocarpus albomyces [Szijarto 2008]
- 50000 Da (Western blotting); Populus alba [Hartati 2008]
- 50000 Da (gel filtration); Trichoderma harzianum [Colussi 2010]
- 50000 Da (theoretical molecular mass of native Cel7B is only about 50 to 55 kDa); Trichoderma reesei [Alriksson 2009]
- 50000 Da (x * 50000, endoglucanase I, SDS-PAGE); Trichoderma viride [Voragen 1988, Beldman 1985]
- 50000 Da (x * 50000, endoglucanase IV, SDS-PAGE); Trichoderma viride [Voragen 1988]
- 50000 Da (x * 50000, enzymatically active domain, SDS-PAGE); Fibrobacter succinogenes [Malburg 1997]
- 50020 Da (calculated, with cellulose-binding module); Melanocarpus albomyces [Szijarto 2008]
- 51000 Da; Trichoderma sp., Thermoascus aurantiacus [Sul 2004, Tong 1980]
- 51000 Da (SDS-PAGE); Cherax destructor [Allardyce 2008]
- 51000 Da (x * 51000, endoglucanase EG51, SDS-PAGE); Chrysosporium lucknowense [Bukhtojarov 2004b]
- 51400 Da (x * 51400 and x * 57100, without and with signal peptide, respectively, SDS-PAGE); Actinomyces sp. 40 [Kim 2016a]
- 52000 Da; Gecarcoidea natalis [Allardyce 2008]
- 52000 Da (SDS-PAGE); Gecarcoidea natalis [Allardyce 2008]
- 52000 Da (cellulase II); Sporocytophaga myxococcoides [Goksoyr 1988, Goksoyr 1980]
- 52000 Da (endo-beta-1,4-glucanase 2); Cherax destructor [Allardyce 2008]
- 52000 Da (endoglucanase A); Athelia rolfsii [Lachke 1988]
- 52000 Da (x * 52000, calculated); Xanthomonas sp. EC102 [Woo 2014]
- 52000 Da (x * 52000, endoglucanase I, SDS-PAGE); Trichoderma reesei [Schuelein 1988]
- 52000 Da (x * 52000, endoglucanase VI, SDS-PAGE); Trichoderma viride [Voragen 1988, Beldman 1985]
- 52000 Da (x * 52000, recombinant extracellular enzyme, SDS-PAGE); Bacillus subtilis [Yang 2010]
- 52170 Da; Bacillus subtilis [Lin 2009]
- 52700 Da (x * 52700, calculated from sequence); Pseudoalteromonas sp. [Zeng 2006]
- 53000 Da (SDS-PAGE); Cherax destructor [Allardyce 2008]
- 53000 Da (endo-beta-1,4-glucanase 1); Cherax destructor [Allardyce 2008]
- 53000 Da (gel filtration); Ruminococcus albus [Watanabe 1992]
- 53780 Da (calculated, with cellulose-binding module); Melanocarpus albomyces [Szijarto 2008]
- 54000 Da (x * 54000, SDS-PAGE); Bacillus amyloliquefaciens, Mesocentrotus nudus [Lee 2008, Okumura 2010]
- 54000 Da (x * 54000, recombinant CelL15, SDS-PAGE); Bacillus subtilis [Li 2009]
- 54618 Da (x * 54618, the enzyme contains a catalytic domain belonging to family 9 and a dockering domain, it is a component of the cellulosome, calculation from nucleotide sequence); Ruminiclostridium cellulolyticum [Belaich 2002]
- 55000 Da (Egl499 wild-type, SDS-PAGE); Bacillus subtilis [Wang 2009a]
- 55000 Da (SDS-PAGE); Bacillus subtilis [Li 2008b]
- 55000 Da (x * 55000, SDS-PAGE); Syncephalastrum racemosum, Aspergillus niger [Wonganu 2008, Rawat 2015]
- 55118 Da (x * 55118, calculated from sequence); Bacillus amyloliquefaciens [Lee 2008]
- 56000 Da (4 intensive bands are detected. The band sizes are 180, 67, 56, and 44 kDa, Western blot analysis, CEL9A-65 retaining intramolecular disulfide bonds); Corbicula japonica [Sakamoto 2008]
- 56000 Da (SDS-PAGE); Bacillus subtilis [Ma 2020]
- 56000 Da (difference to 36000 due to posttranslational modification during heterologous expression in Pichia pastoris, SDS-PAGE); Phialophora sp. CGMCC 3328 [Zhao 2012]
- 56000 Da (difference to 36000 duet to posttranslational modification during heterologous expression in Pichia pastoris, SDS-PAGE); Phialophora sp. CGMCC 3328 [Zhao 2012]
- 56000 Da (gel filtration); Talaromyces funiculosus, Irpex lacteus [Sahasrabudhe 1987, Kanda 1976]
- 56000 Da (x * 56000, SDS-PAGE); Robillarda sp., Bacillus subtilis [Yoshigi 1988, Kowsalya 2014]
- 56000 Da (x * 56000, enzyme form EGA, SDS-PAGE); Acetivibrio thermocellus [Robson 1989]
- 56463 Da (x * 56463, calculation from nucleotide sequence); Orpinomyces joyonii [Ye 2001]
- 56500 Da (gel filtration); Robillarda sp. [Uziie 1987]
- 57000 Da (main active silver-stained band at 57.0 kDa and a light activity at 40.0 kDa (also active towards xylan and carboxymethylcellulose, represents the almost totally deglycosylated SSO1354 protein), SDS-PAGE. Periodic acid Schiff (PAS) staining: only the highest zymogram active band (57.0 kDa) is revealed); Saccharolobus solfataricus [Maurelli 2008]
- 57000 Da (x * 57000, SDS-PAGE); Humicola insolens [Hayashida 1988]
- 57000 Da (x * 57000, endoglucanase V, SDS-PAGE); Trichoderma viride [Voragen 1988, Beldman 1985]
- 57100 Da (x * 51400 and x * 57100, without and with signal peptide, respectively, SDS-PAGE); Actinomyces sp. 40 [Kim 2016a]
- 58000 Da (x * 58000, SDS-PAGE); Fibrobacter succinogenes, Orpinomyces joyonii [Forano 1994, Ye 2001]
- 585000 Da (x * 585000, endoglucanase III, SDS-PAGE); Trichoderma viride [Voragen 1988, Beldman 1985]
- 58600 Da (SDS-PAGE); Paenibacillus barcinonensis [Asha 2012]
- 59000 Da (1 * 59000, SDS-PAGE); Robillarda sp. [Uziie 1987]
- 60000 Da (endoglucanase 1b, non-denaturing PAGE); Acetivibrio thermocellus [Halliwell 1989]
- 60000 Da (gel filtration); uncultured bacterium [Okano 2015]
- 60000 Da (x * 60000, SDS-PAGE); Xylella fastidiosa [Wulff 2006]
- 60000 Da (x * 60000, endoglucanase EG60, SDS-PAGE); Chrysosporium lucknowense [Bukhtojarov 2004b]
- 60000 Da (x * 62300, calculated, x * 60000, SDS-PAGE); uncultured bacterium [Leis 2015]
- 61000 Da (endoglucanase fraction ES2U1, gel filtration); Neocallimastix frontalis [Wood 1995]
- 61000 Da (enzyme form RCE2); Rhizopus arrhizus [Murashima 2002]
- 62000 Da (x * 62000, SDS-PAGE); Bacillus mycoides, Bacillus sp. (in: Bacteria) [Balasubramanian 2012, Zhang 2012]
- 62300 Da (x * 62300, calculated, x * 60000, SDS-PAGE); uncultured bacterium [Leis 2015]
- 62360 Da (calculated molecular weight); Corbicula japonica [Sakamoto 2008]
- 62600 Da (1 * 62600, calculated); uncultured bacterium [Okano 2015]
- 64000 Da (1 * 64000, SDS-PAGE); Bacillus cellulyticus K-12 [Lee 1999]
- 64000 Da (SDS-PAGE); Caecomyces sp. CR4 [Matsui 2008]
- 64000 Da (endoglucanase 1b, gel filtration); Acetivibrio thermocellus [Halliwell 1989]
- 64000 Da (endoglucanase fraction ES1, gel filtration); Neocallimastix frontalis [Wood 1995]
- 64000 Da (gel filtration); Trichoderma viride [Liu 2006a]
- 64000 Da (x * 64000, SDS-PAGE); Ganoderma lucidum [Manavalan 2015]
- 64000 x * 64000, recombinant truncated mutant, SDS-PAGE; Acetivibrio thermocellus [Ahmed 2009]
- 65000 Da (3 intensive bands are detected. The band sizes are 82, 65, and 50 kDa, SDS-PAGE, CEL9A-65); Corbicula japonica [Sakamoto 2008]
- 65000 Da (equilibrium sedimentation); Acetivibrio thermocellus [Beguin 1988, Joliff 1986]
- 65000 Da (gel filtration); Bacillus cellulyticus K-12 [Lee 1999]
- 65000 Da (x * 65000, enzyme form EGD, SDS-PAGE); Acetivibrio thermocellus [Robson 1989]
- 66000 Da (1 * 66000, SDS-PAGE); Trichoderma viride [Liu 2006a]
- 66000 Da (x * 66000, enzyme form EGB, SDS-PAGE); Acetivibrio thermocellus [Robson 1989]
- 67000 Da (Western blot analysis, 4 intensive bands are detected. The band sizes are 180, 67, 56, and 44 kDa, CEL9A-82 retaining intramolecular disulfide bonds, also detected with Zymographic analysis); Corbicula japonica [Sakamoto 2008]
- 67000 Da (gel filtration); Bursaphelenchus xylophilus [Shibuya 2008]
- 67103 Da (x * 67103, calculation from nucleotide sequence); Ruminococcus albus [Ohara 2000]
- 67800 Da; Thermochaetoides thermophila [Li 2003a]
- 68000 Da (x * 68000, SDS-PAGE); Marinobacter sp. [Shanmughapriya 2009]
- 69800 Da (gel filtration); Thermochaetoides thermophila [Li 2003b]
- 70000 Da (gel filtration); Bacillus subtilis [Aa 1994]
- 70000 Da (x * 70000, 1,4-beta-glucanase II, SDS-PAGE); Pisum sativum [MacLachlan 1988]
- 70000 gel filtration; Phaseolus vulgaris [Lew 1974]
- 71000 Da (1,4-beta-glucanase II, gel filtration); Pisum sativum [MacLachlan 1988]
- 71000 Da (gel filtration); Thermomyces lanuginosus [Olutiola 1982]
- 72000 Da (recombinant Cel7B protein, could be hyperglycosylated, SDS-PAGE); Trichoderma reesei [Alriksson 2009]
- 75000 Da (gel filtration); Niallia circulans [Kim 1995]
- 75500 Da (gel filtration, fusion enzyme (EG-M-Xyn) of endoglucanase (cellulase) from Teleogryllus emma and xylanase from Thermomyces lanuginosus); Teleogryllus emma [Chen 2018b]
- 76000 Da (x * 76000, SDS-PAGE); Acetivibrio thermocellus [Romaniec 1992]
- 78000 Da (cellulase I, gel filtration); Thermoascus aurantiacus [Shepherd 1988]
- 78000 Da (endoglucanase C); Athelia rolfsii [Lachke 1988]
- 78000 Da (gel filtration, cellulase I); Thermoascus aurantiacus [Tong 1980]

References:
[Voragen 1988] Voragen, A.G.J.; Beldman, G.; Rombouts, F.M. Cellulases of a mutant strain of Trichoderma viride QM 9414 (1988), Methods Enzymol., 160, 243-251.
[Wood 1988a] Wood, T.M. Cellulase of Trichoderma koningii (1988), Methods Enzymol., 160, 221-233.
[Shepherd 1988] Shepherd, M.G.; Cole, A.L.; Tong, C.C. Cellulases from Thermoascus aurantiacus (1988), Methods Enzymol., 160, 300-307.
[Hayashida 1988] Hayashida, S.; Ohta, K.; Mo, K. Cellulases of Humicola insolens and Humicola grisea (1988), Methods Enzymol., 160, 323-332.
[Beldman 1985] Beldman, G.; Searle-Van Leeuwen, M.F.; Rombouts, F.M.; Voragen, F.G.J. The cellulase of Trichoderma viride. Purification, characterization and comparison of all detectable endoglucanases, exoglucanases and beta-glucosidases (1985), Eur. J. Biochem., 146, 301-308.
[Yazdi 1990] Yazdi, M.T.; Radford, A.; Keen, J.N.; Woodward, J.R. Cellulase production by Neurospora crassa: purification and characterization of cellulolytic enzymes (1990), Enzyme Microb. Technol., 12, 120-123.
[Forano 1994] Forano, E.; Broussolle, V.; Gaudet, G.; Bryant, J.A. Molecular cloning, expression, and characterization of a new endoglucanase gene from Fibrobacter succinogenes S85 (1994), Curr. Microbiol., 28, 7-14.
[Halliwell 1989] Halliwell, G.; Halliwell, N. Cellulolytic enzyme components of the cellulase complex of Clostridium thermocellum (1989), Biochim. Biophys. Acta, 992, 223-229.
[Robson 1989] Robson, L.M.; Chambliss, G.H. Cellulases of bacterial origin (1989), Enzyme Microb. Technol., 11, 626-644.
[Wachinger 1989] Wachinger, G.; Bronnenmeier, K.; Staudenbauer, W.L.; Schrempf, H. Identification of mycelium-associated cellulase from Streptomyces reticuli (1989), Appl. Environ. Microbiol., 55, 2653-2657.
[Fujino 1989] Fujino, T.; Sukhumavasi, J.; Sasaki, T.; Ohmiya, K.; Shimizu, S. Purification and properties of an endo-1,4-beta-glucanase from Clostridium josui (1989), J. Bacteriol., 171, 4076-4079.
[MacLachlan 1988] MacLachlan, G. beta-Glucanases from Pisum sativum (1988), Methods Enzymol., 160, 382-391.
[Fujino 1991] Fujino, T.; Ohmiya, K. Cloning of the celB gene encoding endo-1,4-beta-glucanase-2 from Clostridium josui in Escherichia coli and the properties of the translated product (1991), J. Ferment. Bioeng., 72, 422-425.
[Schuelein 1988] Schuelein, M. Cellulases of Trichoderma reesei (1988), Methods Enzymol., 160, 234-242.
[Beguin 1988] Beguin, P.; Joliff, G.; Juy, M.; Amit, A.G.; Millet, J.; Poljak, R.J.; Aubert, J.P. Crystalline endoglucanase D from Clostridium thermocellum overproduced in Escherichia coli (1988), Methods Enzymol., 160, 355-362.
[Goksoyr 1988] Goksoyr, J. Cellulases from Sporocytophaga myxococcoides (1988), Methods Enzymol., 160, 338-342.
[Lachke 1988] Lachke, A.H.; Deshpande, M.V. Sclerotium rolfsii: status in cellulase research (1988), FEMS Microbiol. Rev., 54, 177-194.
[Aa 1994] Aa, K.; Flengsrud, R.; Lindahl, V.; Tronsmo, A. Characterization of production and enzyme properties of an endo-beta-1,4-glucanase from Bacillus subtilis CK-2 isolated from compost soil (1994), Antonie van Leeuwenhoek, 66, 319-326.
[Yoshigi 1988] Yoshigi, N.; Taniguchi, H.; Sasaki, T. Purification and properties of a new endo-cellulase from Robillarda sp. Y-20 (1988), Agric. Biol. Chem., 52, 1389-1396.
[Sahasrabudhe 1987] Sahasrabudhe, N.A.; Lachke, A.H.; Ranjekar, P.K. Characterization of the purified multifunctional cellulase component of Penicillium funiculosum (1987), Biotechnol. Lett., 9, 881-886.
[Uziie 1987] Uziie, M.; Sasaki, T. Purification and properties of cellulase enzymes from Robillarda sp. Y-20 (1987), Enzyme Microb. Technol., 9, 459-465.
[Joliff 1986] Joliff, G.; Beguin, P.; Juy, M.; Millet, J.; Ryter, A.; Poljak, R.; Aubert, J.P. Isolation, crystallization and properties of a new cellulase of Clostridium thermocellum overproduced in Escherichia coli (1986), Bio/Technology, 4, 896-900.
[Anzai 1984] Anzai, H.; Nisizawa, K.; Matsuda, K. Purification and characterization of a cellulase from Dolabella auricularia (1984), J. Biochem., 96, 1381-1390.
[Olutiola 1982] Olutiola, P.O. Characterization of cellulase from Humicola lanuginosa (1982), Experientia, 38, 1332-1333.
[Goksoyr 1980] Goksoyr, J.; Eriksen, J. Cellulases (1980), Econ. Microbiol., 5, 283-330.
[Wood 1978] Wood, T.M.; McCrae, S.I. The cellulase of Trichoderma koningii. Purification and properties of some endoglucanase components with special reference to their action on cellulose when acting alone and in synergism with the cellobiohydrolase (1978), Biochem. J., 171, 61-72.
[Okada 1975a] Okada, G. Enzymatic studies on a cellulase system of Trichoderma viride. II. Purification and properties of two cellulases (1975), J. Biochem., 77, 33-42.
[Okada 1976] Okada, G. Enzymatic studies on a cellulase system of Trichoderma viride. IV. Purification and properties of a less-random type cellulase (1976), J. Biochem., 80, 913-922.
[Kanda 1976] Kanda, T.; Wakabayashi, K.; Nisizawa, K. Purification and properties of an endo-cellulase of avicelase type from Irpex lacteus (Polyporus tulipiferae) (1976), J. Biochem., 79, 977-988.
[Lew 1974] Lew, F.T.; Lewis, L.N. Purification and properties of cellulase from Phaseolus vulgaris (1974), Phytochemistry, 13, 1359-1366.
[Lee 1999] Lee, T.K.; Kim, C.H. Molecular cloning and expression of an endo-beta-1,4-D-glucanase I (avicelase I) gene from Bacillus cellulolyticus K-12 and characterization of the recombinant enzyme (1999), Appl. Biochem. Biotechnol., 80, 121-125.
[Watanabe 1992] Watanabe, Y.; Moriyama, R.; Matsuda, T.; Shimizu, S.; Ohmiya, K. Purification and properties of the endo-1,4-beta-glucanase III from Ruminococcus albus (1992), J. Ferment. Bioeng., 73, 54-57.
[Wood 1995] Wood, T.M.; Wilson, C.A.; McCrae, S.I. The cellulase system of the anaerobic rumen fungus Neocallimastix frontalis: studies on the properties of fractions rich in endo-(1->4)-beta-D-glucanase activity (1995), Appl. Microbiol. Biotechnol., 44, 177-184.
[Kim 1995] Kim, C.H. Characterization and substrate specificity of an endo-beta-1,4-D-glucanase I (avicelase I) from an extracellular multienzyme complex of Bacillus circulans (1995), Appl. Environ. Microbiol., 61, 959-965.
[Ohmiya 1995] Ohmiya, Y.; Takeda, T.; Nakamura, S.; Sakai, F.; Hayashi, T. Purification and properties of a wall-bound endo-1,4-beta-glucanase from suspension-cultured poplar cells (1995), Plant Cell Physiol., 36, 607-614.
[Malburg 1997] Malburg, S.R.C.; Malburg, L.M.; Liu, T.; Iyo, A.H.; Forsberg, C.W. Catalytic properties of the cellulose-binding endoglucanase F from Fibrobacter succinogenes S85 (1997), Appl. Environ. Microbiol., 63, 2449-2453.
[Watanabe 1997] Watanabe, H.; Nakamura, M.; Tokuda, G.; Yamaoka, I.; Scrivener, A.M.; Noda, H. Site of secretion and properties of endogenous endo-beta-1,4-glucanase components from Reticulitermes speratus (Kolbe), a Japanese subterranean termite (1997), Insect Biochem. Mol. Biol., 27, 305-313.
[Romaniec 1992] Romaniec, M.P.M.; Fauth, U.; Kobayashi, T.; Huskisson, N.S.; Barker, P.J.; Demain, A.L. Purification and characterization of a new endoglucanase from Clostridium thermocellum (1992), Biochem. J., 283, 69-73.
[Ohara 2000] Ohara, H.; Noguchi, J.; Karita, S.; Kimura, T.; Sakka, K.; Ohmiya, K. Sequence of egV and properties of EgV, a Ruminococcus albus endoglucanase containing a dockerin domain (2000), Biosci. Biotechnol. Biochem., 64, 80-88.
[Murashima 2002] Murashima, K.; Nishimura, T.; Nakamura, Y.; Koga, J.; Moriya, T.; Sumida, N.; Yaguchi, T.; Kono, T. Purification and characterization of new endo-1,4-beta-D-glucanases from Rhizopus oryzae (2002), Enzyme Microb. Technol., 30, 319-326.
[Li 2003a] Li, D.C.; Lu, M.; Li, Y.L.; Lu, J. Purification and characterization of an endocellulase from the thermophilic fungus Chaetomium thermophilum CT2 (2003), Enzyme Microb. Technol., 33, 932-937.
[Ding 2001] Ding, S.J.; Ge, W.; Buswell, J.A. Endoglucanase I from the edible straw mushroom,Volvariella volvacea: purification, characterization, cloning and expression (2001), Eur. J. Biochem., 268, 5687-5695.
[Sugimura 2003] Sugimura, M.; Watanabe, H.; Lo, N.; Saito, H. Purification, characterization, cDNA cloning and nucleotide sequencing of a cellulase from the yellow-spotted longicorn beetle, Psacothea hilaris (2003), Eur. J. Biochem., 270, 3455-3460.
[Ye 2001] Ye, X.Y.; Ng, T.B.; Cheng, K.J. Purification and characterization of a cellulase from the ruminal fungus Orpinomyces joyonii cloned in Escherichia coli (2001), Int. J. Biochem. Cell Biol., 33, 87-94.
[Belaich 2002] Belaich, A.; Parsiegla, G.; Gal, L.; Villard, C.; Haser, R.; Belaich, J.P. Cel9M, a new family 9 cellulase of the Clostridium cellulolyticum cellulosome (2002), J. Bacteriol., 184, 1378-1384.
[Singh 2004] Singh, J.; Batra, N.; Sobti, R.C. Purification and characterisation of alkaline cellulase produced by a novel isolate, Bacillus sphaericus JS1 (2004), J. Ind. Microbiol. Biotechnol., 31, 51-56.
[Wang 2003] Wang, J.; Ding, M.; Li, Y.H.; Chen, Q.X.; Xu, G.J.; Zhao, F.K. A monovalent anion affected multi-functional cellulase EGX from the mollusca,Ampullaria crossean (2003), Protein Expr. Purif., 31, 108-114.
[Li 2005] Li, Y.H.; Guo, R.; Yin, Q.Y.; Ding, M.; Zhang, S.L.; Xu, G.J.; Zhao, F.K. Purification and characterization of two endo-beta-1,4-glucanases from mollusca, Ampullaria crossean (2005), Acta Biochim. Biophys. Sin., 37, 702-708.
[Sul 2004] Sul, O.J.; Kim, J.H.; Park, S.J.; Son, Y.J.; Park, B.R.; Chung, D.K.; Jeong, C.S.; Han, I.S. Characterization and molecular cloning of a novel endoglucanase from Trichoderma sp. C-4 (2004), Appl. Microbiol. Biotechnol., 66, 63-70.
[Bukhtojarov 2004a] Bukhtojarov, F.E.; Ustinov, B.B.; Salanovich, T.N.; Antonov, A.I.; Gusakov, A.V.; Okunev, O.N.; Sinitsyn, A.P. Cellulase complex of the fungus Chrysosporium lucknowense: isolation and characterization of endoglucanases and cellobiohydrolases (2004), Biochemistry, 69, 542-551.
[Bukhtojarov 2004b] Bukhtojarov, F.E.; Ustinov, B.B.; Salanovich, T.N.; Antonov, A.I.; Gusakov, A.V.; Okunev, O.N.; Sinitsyn, A.P. Cellulase complex of the fungus Chrysosporium lucknowense: isolation and characterization of endoglucanases and cellobiohydrolases (2004), Biokhimiya, 69, 542-551.
[Zeng 2006] Zeng, R.; Xiong, P.; Wen, J. Characterization and gene cloning of a cold-active cellulase from a deep-sea psychrotrophic bacterium Pseudoalteromonas sp. DY3 (2006), Extremophiles, 10, 79-82.
[Saad 2004] Saad, R.R.; Fawzi, E.M. Purification and some properties of an extracellular 1,4-beta-endoglucanase from Trichoderma longibrachiatum (2004), New Egypt. J. Microbiol., 8, 1-9.
[Liu 2006a] Liu, J.; Xia, W. Purification and characterization of a bifunctional enzyme with chitosanase and cellulase activity from commercial cellulase (2006), Biochem. Eng. J., 30, 82-87.
[Lee 2008] Lee, Y.J.; Kim, B.K.; Lee, B.H.; Jo, K.I.; Lee, N.K.; Chung, C.H.; Lee, Y.C.; Lee, J.W. Purification and characterization of cellulase produced by Bacillus amyoliquefaciens DL-3 utilizing rice hull (2008), Biores. Technol., 99, 378-386.
[Wulff 2006] Wulff, N.A.; Carrer, H.; Pascholati, S.F. Expression and purification of cellulase Xf818 from Xylella fastidiosa in Escherichia coli (2006), Curr. Microbiol., 53, 198-203.
[Naika 2007] Naika, G.S.; Kaul, P.; Prakash, V. Purification and characterization of a new endoglucanase from Aspergillus aculeatus (2007), J. Agric. Food Chem., 55, 7566-7572.
[Voget 2006] Voget, S.; Steele, H.L.; Streit, W.R. Characterization of a metagenome-derived halotolerant cellulase (2006), J. Biotechnol., 126, 26-36.
[Jabbar 2008] Jabbar, A.; Rashid, M.H.; Javed, M.R.; Perveen, R.; Malana, M.A. Kinetics and thermodynamics of a novel endoglucanase (CMCase) from Gymnoascella citrina produced under solid-state condition (2008), J. Ind. Microbiol. Biotechnol., 35, 515-524.
[Yoon 2007] Yoon, J.J.; Cha, C.J.; Kim, Y.S.; Son, D.W.; Kim, Y.K. The brown-rot basidiomycete Fomitopsis palustris has the endo-glucanases capable of degrading microcrystalline cellulose (2007), J. Microbiol. Biotechnol., 17, 800-805.
[Wonganu 2008] Wonganu, B.; Pootanakit, K.; Boonyapakron, K.; Champreda, V.; Tanapongpipat, S.; Eurwilaichitr, L. Cloning, expression and characterization of a thermotolerant endoglucanase from Syncephalastrum racemosum (BCC18080) in Pichia pastoris (2008), Protein Expr. Purif., 58, 78-86.
[Kim 2008a] Kim, H.W.; Mino, K.; Ishikawa, K. Crystallization and preliminary X-ray analysis of endoglucanase from Pyrococcus horikoshii (2008), Acta Crystallogr. Sect. F, 64, 1169-1171.
[Koga 2008] Koga, J.; Baba, Y.; Shimonaka, A.; Nishimura, T.; Hanamura, S.; Kono, T. Purification and characterization of a new family 45 endoglucanase, STCE1, from Staphylotrichum coccosporum and its overproduction in Humicola insolens (2008), Appl. Environ. Microbiol., 74, 4210-4217.
[Alriksson 2009] Alriksson, B.; Rose, S.H.; van Zyl, W.H.; Sjoede, A.; Nilvebrant, N.O.; Joensson, L.J. Cellulase production from spent lignocellulose hydrolysates by recombinant Aspergillus niger (2009), Appl. Environ. Microbiol., 75, 2366-2374.
[Lin 2009] Lin, L.; Meng, X.; Liu, P.; Hong, Y.; Wu, G.; Huang, X.; Li, C.; Dong, J.; Xiao, L.; Liu, Z. Improved catalytic efficiency of endo-beta-1,4-glucanase from Bacillus subtilis BME-15 by directed evolution (2009), Appl. Microbiol. Biotechnol., 82, 671-679.
[Wang 2009a] Wang, Y.; Yuan, H.; Wang, J.; Yu, Z. Truncation of the cellulose binding domain improved thermal stability of endo-beta-1,4-glucanase from Bacillus subtilis JA18 (2009), Biores. Technol., 100, 345-349.
[Shibuya 2008] Shibuya, H.; Kikuchi, T. Purification and characterization of recombinant endoglucanases from the pine wood nematode Bursaphelenchus xylophilus (2008), Biosci. Biotechnol. Biochem., 72, 1325-1332.
[Sakamoto 2008] Sakamoto, K.; Uji, S.; Kurokawa, T.; Toyohara, H. Immunohistochemical, in situ hybridization and biochemical studies on endogenous cellulase of Corbicula japonica (2008), Comp. Biochem. Physiol. B, 150, 216-221.
[Kim 2008b] Kim, N.; Choo, Y.M.; Lee, K.S.; Hong, S.J.; Seol, K.Y.; Je, Y.H.; Sohn, H.D.; Jin, B.R. Molecular cloning and characterization of a glycosyl hydrolase family 9 cellulase distributed throughout the digestive tract of the cricket Teleogryllus emma (2008), Comp. Biochem. Physiol. B, 150, 368-376.
[Matsui 2008] Matsui, H.; Ban-Tokuda, T. Studies on carboxymethyl cellulase and xylanase activities of anaerobic fungal isolate CR4 from the bovine rumen (2008), Curr. Microbiol., 57, 615-619.
[Maurelli 2008] Maurelli, L.; Giovane, A.; Esposito, A.; Moracci, M.; Fiume, I.; Rossi, M.; Morana, A. Evidence that the xylanase activity from Sulfolobus solfataricus Oalpha is encoded by the endoglucanase precursor gene (sso1354) and characterization of the associated cellulase activity (2008), Extremophiles, 12, 689-700.
[Zhang 2009] Zhang, D.; Lax, A.R.; Raina, A.K.; Bland, J.M. Differential cellulolytic activity of native-form and C-terminal tagged-form cellulase derived from coptotermes formosanus and expressed in E. coli (2009), Insect Biochem. Mol. Biol., 39, 516-522.
[Szijarto 2008] Szijarto, N.; Siika-Aho, M.; Tenkanen, M.; Alapuranen, M.; Vehmaanperae, J.; Reczey, K.; Viikari, L. Hydrolysis of amorphous and crystalline cellulose by heterologously produced cellulases of Melanocarpus albomyces (2008), J. Biotechnol., 136, 140-147.
[Allardyce 2008] Allardyce, B.J.; Linton, S.M. Purification and characterisation of endo-beta-1,4-glucanase and laminarinase enzymes from the gecarcinid land crab Gecarcoidea natalis and the aquatic crayfish Cherax destructor (2008), J. Exp. Biol., 211, 2275-2287.
[Li 2008b] Li, W.; Zhang, W.W.; Yang, M.M.; Chen, Y.L. Cloning of the thermostable cellulase gene from newly isolated Bacillus subtilis and its expression in Escherichia coli (2008), Mol. Biotechnol., 40, 195-201.
[Hartati 2008] Hartati, S.; Sudarmonowati, E.; Park, Y.W.; Kaku, T.; Kaida, R.; Baba, K.; Hayashi, T. Overexpression of poplar cellulase accelerates growth and disturbs the closing movements of leaves in sengon (2008), Plant Physiol., 147, 552-561.
[Saleem 2008] Saleem, M.; Akhtar, M.S.; Yasmin, R.; Zahid, M.; Malik, N.N.; Afzal, M.; Rajoka, M.I. Production, purification and characterization of beta-1,4-endoglucanase from a novel bacterial strain CTP-09 of a Bacillus sp (2008), Protein Pept. Lett., 15, 402-410.
[Shanmughapriya 2009] Shanmughapriya, S.; Kiran, G.S.; Selvin, J.; Thomas, T.A.; Rani, C. Optimization, purification, and characterization of extracellular mesophilic alkaline cellulase from sponge-associated Marinobacter sp. MSI032 (2009), Appl. Biochem. Biotechnol., 162, 625-640.
[Luo 2010] Luo, H.; Yang, J.; Yang, P.; Li, J.; Huang, H.; Shi, P.; Bai, Y.; Wang, Y.; Fan, Y.; Yao, B. Gene cloning and expression of a new acidic family 7 endo-beta-1,3-1,4-glucanase from the acidophilic fungus Bispora sp. MEY-1 (2010), Appl. Microbiol. Biotechnol., 85, 1015-1023.
[Li 2009] Li, W.; Huan, X.; Zhou, Y.; Ma, Q.; Chen, Y. Simultaneous cloning and expression of two cellulase genes from Bacillus subtilis newly isolated from Golden Takin (Budorcas taxicolor Bedfordi) (2009), Biochem. Biophys. Res. Commun., 383, 397-400.
[Okumura 2010] Okumura, F.; Kameda, H.; Ojima, T.; Hatakeyama, S. Expression of recombinant sea urchin cellulase SnEG54 using mammalian cell lines (2010), Biochem. Biophys. Res. Commun., 395, 352-355.
[Cockburn 2010] Cockburn, D.W.; Vandenende, C.; Clarke, A.J. Modulating the pH-activity profile of cellulase by substitution: replacing the general base catalyst aspartate with cysteinesulfinate in cellulase A from Cellulomonas fimi (2010), Biochemistry, 49, 2042-2050.
[Ahmed 2009] Ahmed, S.; Deka, D.; Jawed, M.; Goyal, D.; Fontes, C.; Goyal, A. Biochemical characterization of a recombinant derivative (CtLic26A-Cel5) of a cellulosomal cellulase from Clostridium thermocellum (2009), Curr. Trends Biotechnol. Pharm., 3, 56-63.
[Yang 2010] Yang, D.; Weng, H.; Wang, M.; Xu, W.; Li, Y.; Yang, H. Cloning and expression of a novel thermostable cellulase from newly isolated Bacillus subtilis strain I15 (2010), Mol. Biol. Rep., 37, 1923-1929.
[Colussi 2010] Colussi, F.; Textor, L.C.; Serpa, V.; Maeda, R.N.; Pereira, N.; Polikarpov, I. Purification, crystallization and preliminary crystallographic analysis of the catalytic domain of the extracellular cellulase CBHI from Trichoderma harzianum (2010), Acta Crystallogr. Sect. F, 66, 1041-1044.
[Yang 2012] Yang, T.C.; Legault, S.; Kayiranga, E.A.; Kumaran, J.; Ishikawa, K.; Sung, W.L. The N-terminal beta-sheet of the hyperthermophilic endoglucanase from Pyrococcus horikoshii is critical for thermostability (2012), Appl. Environ. Microbiol., 78, 3059-3067.
[Ando 2002] Ando, S.; Ishida, H.; Kosugi, Y.; Ishikawa, K. Hyperthermostable endoglucanase from Pyrococcus horikoshii (2002), Appl. Environ. Microbiol., 68, 430-433.
[Balasubramanian 2012] Balasubramanian, N.; Toubarro, D.; Teixeira, M.; Simos, N. Purification and biochemical characterization of a novel thermo-stable carboxymethyl cellulase from Azorean isolate Bacillus mycoides S122C (2012), Appl. Biochem. Biotechnol., 168, 2191-2204.
[Tsuji 2012] Tsuji, A.; Sato, S.; Kondo, A.; Tominaga, K.; Yuasa, K. Purification and characterization of cellulase from North Pacific krill (Euphausia pacifica). Analysis of cleavage specificity of the enzyme (2012), Comp. Biochem. Physiol. B, 163, 324-333.
[Zhang 2012] Zhang, G.; Li, S.; Xue, Y.; Mao, L.; Ma, Y. Effects of salts on activity of halophilic cellulase with glucomannanase activity isolated from alkaliphilic and halophilic Bacillus sp. BG-CS10 (2012), Extremophiles, 16, 35-43.
[Asha 2012] Asha, B.M.; Revathi, M.; Yadav, A.; Sakthivel, N. Purification and characterization of a thermophilic cellulase from a novel cellulolytic strain, Paenibacillus barcinonensis (2012), J. Microbiol. Biotechnol., 22, 1501-1509.
[Rawat 2015] Rawat, R.; Kumar, S.; Chadha, B.S.; Kumar, D.; Oberoi, H.S. An acidothermophilic functionally active novel GH12 family endoglucanase from Aspergillus niger HO: purification, characterization and molecular interaction studies (2015), Antonie Van Leeuwenhoek, 107, 103-117.
[Kim 2016a] Kim, S.C.; Kang, S.H.; Choi, E.Y.; Hong, Y.H.; Bok, J.D.; Kim, J.Y.; Lee, S.S.; Choi, Y.J.; Choi, I.S.; Cho, K.K. Cloning and characterization of an endoglucanase gene from Actinomyces sp. Korean Native Goat 40 (2016), Asian-Australas. J. Anim. Sci., 29, 126-133.
[Leis 2015] Leis, B.; Heinze, S.; Angelov, A.; Pham, V.T.; Thuermer, A.; Jebbar, M.; Golyshin, P.N.; Streit, W.R.; Daniel, R.; Liebl, W. Functional screening of hydrolytic activities reveals an extremely thermostable cellulase from a deep-sea archaeon (2015), Front. Bioeng. Biotechnol., 3, 95.
[Kowsalya 2014] Kowsalya, R.; Gurusamy, R. Optimization, purification and characterization of thermostable cellulase from Bacillus subtilis KG10 isolated from virgin forest of Kovai Kutralam, Coimbatore, India (2014), Int. J. Pharm. Bio. Sci., 5, B432-B448.
[Manavalan 2015] Manavalan, T.; Manavalan, A.; Thangavelu, K.P.; Heese, K. Characterization of a novel endoglucanase from Ganoderma lucidum (2015), J. Basic Microbiol., 55, 761-771.
[Huy 2016a] Huy, N.D.1; Nguyen, C.L.; Park, H.S.; Loc, N.H.; Choi, M.S.; Kim, D.H.; Seo, J.W.; Park, S.M. Characterization of a novel manganese dependent endoglucanase belongs in GH family 5 from Phanerochaete chrysosporium (2016), J. Biosci. Bioeng., 121, 154-159.
[Woo 2014] Woo, M.H.; Chang, Y.H.; Lee, H.S.; Pak, P.J.; Kim, J.S.; Chung, N. First thermostable endo-beta-1,4-glucanase from newly isolated Xanthomonas sp. EC102 (2014), Protein J., 33, 110-117.
[Okano 2015] Okano, H.; Kanaya, E.; Ozaki, M.; Angkawidjaja, C.; Kanaya, S. Structure, activity, and stability of metagenome-derived glycoside hydrolase family 9 endoglucanase with an N-terminal Ig-like domain (2015), Protein Sci., 24, 408-419.
[Tong 1980] Tong, C.C.; Cole, A.L.; Shepherd, M.G. Purification and properties of the cellulases from the thermophilic fungus Thermoascus aurantiacus (1980), Biochem. J., 191, 83-94.
[Zhao 2012] Zhao, J.; Shi, P.; Li, Z.; Yang, P.; Luo, H., Bai, Y., Wang, Y.; Yao, B. Two neutral thermostable cellulases from Phialophora sp. G5 act synergistically in the hydrolysis of filter paper (2012), Bioresour. Technol., 121, 404-410.
[Li 2003b] Li, D.; Lu, M.; Li, Y.; Lu, J. Purification and characterization of an endocellulase from the thermophilic fungus Chaetomium thermophilum CT2 (2003), Enzyme Microb. Technol., 33, 932-937 .
[Fusco 2018] Fusco, F.A.; Ronca, R.; Fiorentino, G.; Pedone, E.; Contursi, P.; Bartolucci, S.; Limauro, D. Biochemical characterization of a thermostable endomannanase/endoglucanase from Dictyoglomus turgidum (2018), Extremophiles, 22, 131-140 .
[Phadtare 2017] Phadtare, P.; Joshi, S.; Satyanarayana, T. Recombinant thermo-alkali-stable endoglucanase of Myceliopthora thermophila BJA (rMt-egl) Biochemical characteristics and applicability in enzymatic saccharification of agro-residues (2017), Int. J. Biol. Macromol., 104, 107-116 .
[Chen 2018b] Chen, C.C.; Gao, G.J.; Kao, A.L.; Tsai, Z.C. Bi-functional fusion enzyme (EG-M-Xyn)EG-M-Xyn displaying endoglucanase and xylanase activities and its utility in improving lignocellulose degradation (2018), Int. J. Biol. Macromol., 111, 722-729 .
[Hua 2018] Hua, C.; Li, W.; Han, W.; Wang, Q.; Bi, P.; Han, C.; Zhu, L. Characterization of a novel thermostable GH7 endoglucanase from Chaetomium thermophilum capable of xylan hydrolysis (2018), Int. J. Biol. Macromol., 117, 342-349 .
[Ma 2020] Ma, L.; Aizhan, R.; Wang, X.; Yi, Y.; Shan, Y.; Liu, B.; Zhou, Y.; Lue, X. Cloning and characterization of low-temperature adapted GH5-CBM3 endo-cellulase from Bacillus subtilis 1AJ3 and their application in the saccharification of switchgrass and coffee grounds (2020), AMB Express, 10, 42.